Organism: Homo sapiens
Source: PanglaoDB, cell type

Members (81):
AATF, ABCC5, ACHE, ATP13A2, B3GALT1, BARHL2, CACNA2D2, CALB2, CCM2, CDH4, CIB2, CLSTN2, CNR1, CNRIP1, CNTNAP2, DACH1, DACT1, DIABLO, DIPK1B, DNM3, DYNC1I1, EBF3, EDIL3, EMX2, EOMES, ERC2, FAT3, FLRT3, FSD1, FUT9, GDF5, GNL3L, HAR1A, HOMER2, INSYN2A, ISOC1, KCNH7, LHX1, LHX5, LINGO1, LINGO2, LNPK, LZTFL1, MAP9, MAPK8, NANOS1, NBEA, NDNF, NHLH2, NRG1
NSMCE3, NUDT2, P61215, PABPN1, PNOC, Q9JJP2, RAB11FIP2, RALGPS2, RELN, RGMB, RIPOR2, RNF138, SLC17A6, SLC25A36, SLC25A46, SLITRK5, SMAD1, SMOC2, SRGAP3, ST3GAL5, TBCK, TBR1, TCEAL1, TMEM163, TMEM170B, TRIM44, WNT7B, WRAP73, ZCCHC12, ZDBF2, ZIC2

Category: Cajal-Retzius cells